superoxide dismutase
Rhea reaction RHEA:20696 (part 2 of 2)

Enzyme classification: EC 1.15.1.1, superoxide dismutase
Equation: 2 superoxide + 2 H(+) = H2O2 + O2
Participants:
- 2 x superoxide: CHEBI:18421; formula O2, charge -1; SMILES [O][O-]
- 2 x H(+) [hydron]: CHEBI:15378; formula H, charge 1; SMILES [H+]
- H2O2 [hydrogen peroxide]: CHEBI:16240; formula H2O2, charge 0; SMILES OO
- O2 [dioxygen]: CHEBI:15379; formula O2, charge 0; SMILES O=O
Reaction SMILES (left to right): [O][O-].[O][O-].[H+].[H+]>>[H]OO[H].O=O
Status: approved, chemically balanced.
Gene Ontology function: GO:0004784 superoxide dismutase activity
Cross-references: M-CSA M0138; Reactome R-HSA-1222462.2; Reactome R-HSA-1222469.2; Reactome R-HSA-3299680.2; Reactome R-HSA-3299682.2; Reactome R-HSA-3299691.2; Reactome R-HSA-3777112.3; EcoCyc SUPEROX-DISMUT-RXN; MetaCyc SUPEROX-DISMUT-RXN; KEGG R00275

- Ipomoea batatas (Sweet potato) (Convolvulus batatas): SODCC, Superoxide dismutase [Cu-Zn] (Q07796)
- Klebsiella planticola (Raoultella planticola): sodA, Superoxide dismutase [Fe] (P22799)
- Kluyveromyces lactis (strain ATCC 8585 / CBS 2359 / DSM 70799 / NBRC 1267 / NRRL Y-1140 / WM37) (Yeast) (Candida sphaerica): SOD1, Superoxide dismutase [Cu-Zn] (Q6CPE2; by similarity)
- Lactococcus lactis subsp. cremoris (strain MG1363): sodA, Superoxide dismutase [Mn] (P0A4J2)
- Lactococcus lactis subsp. lactis (strain IL1403) (Streptococcus lactis): sodA, Superoxide dismutase [Mn] (P0A4J1)
- Lampanyctus crocodilus (Jewel lanternfish) (Gasteropelecus crocodilus): sod1, Superoxide dismutase [Cu-Zn] (P81036)
- Legionella pneumophila: sodC, Superoxide dismutase [Cu-Zn] (P69049)
- Legionella pneumophila subsp. pneumophila (strain Philadelphia 1 / ATCC 33152 / DSM 7513): sodB, Superoxide dismutase [Fe] (P31108); sodC, Superoxide dismutase [Cu-Zn] (Q5ZT17)
- Leptolyngbya boryana (Plectonema boryanum): sodA1, Superoxide dismutase [Mn] 1 (P50058); sodA2, Superoxide dismutase [Mn] 2 (P50059); sodA3, Superoxide dismutase [Mn] 3 (P50060); sodB, Superoxide dismutase [Fe] (P50061)
- Listeria innocua serovar 6a (strain ATCC BAA-680 / CLIP 11262): sodA, Superoxide dismutase [Mn] (Q92BR6)
- Listeria ivanovii: sodA, Superoxide dismutase [Mn] (P28763)
- Listeria monocytogenes serovar 1/2a (strain ATCC BAA-679 / EGD-e): sodA, Superoxide dismutase [Mn] (P28764)
- Macaca fascicularis (Crab-eating macaque) (Cynomolgus monkey): SOD2, Superoxide dismutase [Mn], mitochondrial (Q8HXP3); SOD1, Superoxide dismutase [Cu-Zn] (Q8HXQ1; by similarity)
- Macaca fuscata fuscata (Japanese macaque): SOD2, Superoxide dismutase [Mn], mitochondrial (Q8HXP4); SOD1, Superoxide dismutase [Cu-Zn] (Q8HXQ2; by similarity)
- Macaca mulatta (Rhesus macaque): SOD2, Superoxide dismutase [Mn], mitochondrial (Q8HXP2); SOD1, Superoxide dismutase [Cu-Zn] (Q8HXQ0; by similarity)
- Macaca nemestrina (Pig-tailed macaque): SOD2, Superoxide dismutase [Mn], mitochondrial (Q5FB30)
- Mannheimia haemolytica (Pasteurella haemolytica): sodC, Superoxide dismutase [Cu-Zn] (Q51853); sodA, Superoxide dismutase [Mn] (Q59679)
- Medicago sativa (Alfalfa): SODCP, Superoxide dismutase [Cu-Zn], chloroplastic (O65198)
- Megalodesulfovibrio gigas (Desulfovibrio gigas): nlr, Neelaredoxin (O50258)
- Mesembryanthemum crystallinum (Common ice plant) (Cryophytum crystallinum): SODCC.2, Superoxide dismutase [Cu-Zn] 2 (O49044); SODCC.1, Superoxide dismutase [Cu-Zn] 1 (P93258)
- Methanothermobacter marburgensis (strain ATCC BAA-927 / DSM 2133 / JCM 14651 / NBRC 100331 / OCM 82 / Marburg) (Methanobacterium thermoautotrophicum): sod, Superoxide dismutase [Fe] (Q60036)
- Methanothermobacter thermautotrophicus (strain ATCC 29096 / DSM 1053 / JCM 10044 / NBRC 100330 / Delta H) (Methanobacterium thermoautotrophicum): sod, Superoxide dismutase [Fe] (P18868)
- Methylomonas sp. (strain J): sodB, Superoxide dismutase [Mn/Fe] (P23744; physiological direction left-to-right; by similarity)
- Mycobacterium avium: sodA, Superoxide dismutase [Mn] (P47201)
- Mycobacterium bovis (strain ATCC BAA-935 / AF2122/97): sodC, Superoxide dismutase [Cu-Zn] (P0A609); sodB, Superoxide dismutase [Fe] (Q7TVI9)
- Mycobacterium celatum: sodA, Superoxide dismutase [Mn] (P53643)
- Mycobacterium intracellulare (strain ATCC 13950 / DSM 43223 / JCM 6384 / NCTC 13025 / 3600): sodA, Superoxide dismutase [Mn] (P46728)
- Mycobacterium kansasii: sodA, Superoxide dismutase [Mn] (P50912)
- Mycobacterium leprae (strain TN): sodA, Superoxide dismutase [Mn] (P13367); sodC, Superoxide dismutase [Cu-Zn] (Q9CBI6)
- Mycobacterium lepraemurium: sodA, Superoxide dismutase [Mn] (O86165)
- Mycobacterium malmoense: sodA, Superoxide dismutase [Mn] (P53645)
- Mycobacterium marinum: sodA, Superoxide dismutase [Mn] (P53646)
- Mycobacterium scrofulaceum: sodA, Superoxide dismutase [Mn] (P50913)
- Mycobacterium simiae (Mycobacterium habana): sodA, Superoxide dismutase [Mn] (P80582)
- Mycobacterium szulgai: sodA, Superoxide dismutase [Mn] (P53650)
- Mycobacterium tuberculosis (strain CDC 1551 / Oshkosh): sodB, Superoxide dismutase [Fe] (P9WGE6); sodC, Superoxide dismutase [Cu-Zn] (P9WGE8)
- Mycobacteroides chelonae (Mycobacterium chelonae): sodA, Superoxide dismutase [Mn] (P53644)
- Mycolicibacterium fortuitum (Mycobacterium fortuitum): sodA, Superoxide dismutase [Mn] (Q59519)
- Mycolicibacterium paratuberculosis (strain ATCC BAA-968 / K-10) (Mycobacterium paratuberculosis): sodA, Superoxide dismutase [Mn] (P53647); sodC, Superoxide dismutase [Cu-Zn] (Q9AGW2)
- Mycolicibacterium phlei (Mycobacterium phlei): sodA, Superoxide dismutase [Mn] (P53648)
- Mycolicibacterium smegmatis (Mycobacterium smegmatis): sodA, Superoxide dismutase [Mn] (P53649)
- Mycolicibacterium smegmatis (strain ATCC 700084 / mc(2)155) (Mycobacterium smegmatis): sodA, Superoxide dismutase [Mn] (A0R652)
- Neisseria meningitidis serogroup A / serotype 4A (strain DSM 15465 / Z2491): sodC, Superoxide dismutase [Cu-Zn] (P57005)
- Neisseria meningitidis serogroup B (strain ATCC BAA-335 / MC58): sodC, Superoxide dismutase [Cu-Zn] (Q59623)
- Neurospora crassa (strain ATCC 24698 / 74-OR23-1A / CBS 708.71 / DSM 1257 / FGSC 987): sod-1, Superoxide dismutase [Cu-Zn] (P07509; by similarity); sod-2, Superoxide dismutase [Mn], mitochondrial (Q9Y783; by similarity)
- Nicotiana langsdorffii x Nicotiana sanderae (Ornamental tobacco): NECI, Nectarin-1 (Q94EG3)
- Nicotiana plumbaginifolia (Leadwort-leaved tobacco) (Tex-Mex tobacco): SODA, Superoxide dismutase [Mn], mitochondrial (P11796); SODB, Superoxide dismutase [Fe], chloroplastic (P22302); SODCC, Superoxide dismutase [Cu-Zn] (P27082); NEC1, Nectarin-1 (Q9SPV5)
- Nocardia asteroides: sodA, Superoxide dismutase [Mn] (P53651)
- Nostoc sp. (strain PCC 7120 / SAG 25.82 / UTEX 2576): sodB, Superoxide dismutase [Fe] (Q8YSZ1)
- Orgyia pseudotsugata multicapsid polyhedrosis virus (OpMNPV): SOD, Putative superoxide dismutase [Cu-Zn] (O12933)
- Oryctolagus cuniculus (Rabbit): SOD1, Superoxide dismutase [Cu-Zn] (P09212; by similarity); SOD3, Extracellular superoxide dismutase [Cu-Zn] (P41975; by similarity); SOD2, Superoxide dismutase [Mn], mitochondrial (P41982)
- Oryza sativa subsp. indica (Rice): SODCC1, Superoxide dismutase [Cu-Zn] 1 (A2XGP6)
- Oryzias latipes (Japanese rice fish) (Japanese killifish): cygb2, Cytoglobin-2 (Q575S9; physiological direction left-to-right; by similarity); cygb1, Cytoglobin-1 (Q575T0; physiological direction left-to-right; by similarity)
- Ovis aries (Sheep): SOD1, Superoxide dismutase [Cu-Zn] (P09670; by similarity)
- Palinurus vulgaris (European spiny lobster): Superoxide dismutase [Mn], mitochondrial (P28765)
- Pan troglodytes (Chimpanzee): SOD1, Superoxide dismutase [Cu-Zn] (P60052; by similarity); SOD2, Superoxide dismutase [Mn], mitochondrial (Q8HXP7)
- Panax ginseng (Korean ginseng): SODCC, Superoxide dismutase [Cu-Zn] (O22668)
- Paralichthys olivaceus (Bastard halibut) (Hippoglossus olivaceus): sod1, Superoxide dismutase [Cu-Zn] (P83129; physiological direction left-to-right; curator inference; PMID:11290457)
- Paramecium bursaria Chlorella virus 1 (PBCV-1): A245R, Superoxide dismutase [Cu-Zn] (Q90023)
- Pasteurella multocida (strain Pm70): sodC, Superoxide dismutase [Cu-Zn] (Q59689); sodA, Superoxide dismutase [Mn] (Q9CPN6)
- Paulownia kawakamii (Sapphire dragon tree): SODCC, Superoxide dismutase [Cu-Zn] (O49073)
- Penicillium chrysogenum (Penicillium notatum): SOD, Superoxide dismutase [Mn], mitochondrial (O75007; by similarity)
- Petromyzon marinus (Sea lamprey): Superoxide dismutase [Mn], mitochondrial (P28767)
- Petunia hybrida (Petunia): SODCP, Superoxide dismutase [Cu-Zn], chloroplastic (P10792)
- Photobacterium damsela subsp. piscicida (Pasteurella piscicida): sodB, Superoxide dismutase [Fe] (P81527)
- Photobacterium leiognathi: sodC, Superoxide dismutase [Cu-Zn] (P00446); sodB, Superoxide dismutase [Fe] (P09213)
- Picea abies (Norway spruce) (Picea excelsa): Superoxide dismutase [Cu-Zn], chloroplastic (P29427); Superoxide dismutase [Cu-Zn] 2 (P29428)
- Pinus pinaster (Maritime pine): Probable superoxide dismutase [Cu-Zn], chloroplastic (P81082)
- Pinus sylvestris (Scotch pine): SODCC, Superoxide dismutase [Cu-Zn] (P24669); SODCP, Superoxide dismutase [Cu-Zn], chloroplastic (P24707)
- Pisum sativum (Garden pea) (Lathyrus oleraceus): SODCP, Superoxide dismutase [Cu-Zn], chloroplastic (P11964); SODA, Superoxide dismutase [Mn], mitochondrial (P27084); SODCC, Superoxide dismutase [Cu-Zn] (Q02610)
- Plasmodium falciparum: SODB, Superoxide dismutase [Fe] (Q9TW89)
- Plasmodium malariae: SODB, Superoxide dismutase [Fe] (Q9Y1B0)
- Plasmodium vivax: SODB, Superoxide dismutase [Fe] (Q9Y1A9)
- Pleurocordyceps sinensis (Polycephalomyces sinensis): SOD1, Superoxide dismutase [Cu-Zn] (Q6T3B0; by similarity)
- Podospora anserina (Pleurage anserina): SOD1, Superoxide dismutase [Cu-Zn] (Q711T9; by similarity)
- Pongo pygmaeus (Bornean orangutan): SOD2, Superoxide dismutase [Mn], mitochondrial (Q8HXP6); SOD1, Superoxide dismutase [Cu-Zn] (Q8HXQ4; by similarity)
- Populus tremuloides (Quaking aspen): SODCP, Superoxide dismutase [Cu-Zn], chloroplastic (P36214)
- Porphyromonas gingivalis (strain ATCC BAA-308 / W83): sodB, Superoxide dismutase [Mn/Fe] (P19665; physiological direction left-to-right; curator inference; PMID:2307656)
- Prionace glauca (Blue shark) (Squalus glaucus): sod1, Superoxide dismutase [Cu-Zn] (P11418)
- Prunus persica (Peach) (Amygdalus persica): SOD, Superoxide dismutase [Mn], mitochondrial (Q9SM64; curator inference)
- Pseudomonas putida (Arthrobacter siderocapsulatus): sodB, Superoxide dismutase [Fe] (P09223); sodA, Superoxide dismutase [Mn] (P77929)
- Pseudomonas putida (strain ATCC 47054 / DSM 6125 / CFBP 8728 / NCIMB 11950 / KT2440): sodB, Superoxide dismutase [Fe] (Q88PD5)
- Pyrobaculum aerophilum (strain ATCC 51768 / DSM 7523 / JCM 9630 / CIP 104966 / NBRC 100827 / IM2): sod, Superoxide dismutase [Fe] (O93724)
- Ramazzottius varieornatus (Water bear) (Tardigrade): RvY_13070, Superoxide dismutase [Cu-Zn] (A0A1D1VU85; by sequence model)
- Rhizobium meliloti (strain 1021) (Ensifer meliloti) (Sinorhizobium meliloti): sodB, Superoxide dismutase [Mn] (Q9XD74)
- Rhodobacter capsulatus (Rhodopseudomonas capsulata): sodB, Superoxide dismutase [Fe] (O30970)
- Rickettsia bellii (strain RML369-C): sodB, Superoxide dismutase [Mn/Fe] (Q1RH88; physiological direction left-to-right; by similarity)
- Rickettsia conorii (strain ATCC VR-613 / Malish 7): sodB, Superoxide dismutase [Mn/Fe] (Q92HJ3; physiological direction left-to-right; by similarity)
- Rickettsia felis (strain ATCC VR-1525 / URRWXCal2) (Rickettsia azadi): sodB, Superoxide dismutase [Mn/Fe] (Q4ULI1; physiological direction left-to-right; by similarity)
- Rickettsia prowazekii (strain Madrid E): sodB, Superoxide dismutase [Mn/Fe] (Q9ZD15; physiological direction left-to-right; by similarity)
- Rickettsia typhi (strain ATCC VR-144 / Wilmington): sodB, Superoxide dismutase [Mn/Fe] (Q68WK0; physiological direction left-to-right; by similarity)
- Saccharolobus solfataricus (strain ATCC 35092 / DSM 1617 / JCM 11322 / P2) (Sulfolobus solfataricus): sod, Superoxide dismutase [Fe] (P80857)
- Saccharomyces cerevisiae (strain ATCC 204508 / S288c) (Baker's yeast): SOD1, Superoxide dismutase [Cu-Zn] (P00445; curator inference; PMID:18948262); SOD2, Superoxide dismutase [Mn], mitochondrial (P00447; by similarity)
- Salmonella typhi: sodB, Superoxide dismutase [Fe] (P0A2F5); sodA, Superoxide dismutase [Mn] (Q8Z2V9)
- Salmonella typhimurium (strain 4/74): sodC1, Superoxide dismutase [Cu-Zn] 1 (E8XDJ8)
- Salmonella typhimurium (strain LT2 / SGSC1412 / ATCC 700720): sodC, Superoxide dismutase [Cu-Zn] 2 (O68901); sodB, Superoxide dismutase [Fe] (P0A2F4); sodC1, Superoxide dismutase [Cu-Zn] 1 (P0CW86); sodA, Superoxide dismutase [Mn] (P43019)
- Sapajus apella (Brown-capped capuchin) (Cebus apella): SOD2, Superoxide dismutase [Mn], mitochondrial (Q8HXP1); SOD1, Superoxide dismutase [Cu-Zn] (Q8HXP9; by similarity)
- Schistosoma mansoni (Blood fluke): Extracellular superoxide dismutase [Cu-Zn] (P16026); SOD, Superoxide dismutase [Cu-Zn] (Q01137)
- Schizosaccharomyces pombe (strain 972 / ATCC 24843) (Fission yeast): sod1, Superoxide dismutase [Cu-Zn] (P28758; by similarity); sod2, Superoxide dismutase [Mn], mitochondrial (Q9UQX0; by similarity)
- Shigella flexneri: sodB, Superoxide dismutase [Fe] (P0AGD6); sodA, Superoxide dismutase [Mn] (P66829)
- Solanum lycopersicum (Tomato) (Lycopersicon esculentum): SODCC.1, Superoxide dismutase [Cu-Zn] 1 (P14830); SODCP.2, Superoxide dismutase [Cu-Zn], chloroplastic (P14831); SODCC.5, Superoxide dismutase [Cu-Zn] 2 (Q43779)
- Solidago canadensis var. scabra (Tall goldenrod) (Solidago altissima): SODCC, Superoxide dismutase [Cu-Zn] (O04996); SODCP, Superoxide dismutase [Cu-Zn], chloroplastic (O04997)
- Spinacia oleracea (Spinach): SODCP, Superoxide dismutase [Cu-Zn], chloroplastic (P07505); SODCC, Superoxide dismutase [Cu-Zn] (P22233)
- Staphylococcus aureus (strain COL): sodA, Superoxide dismutase [Mn/Fe] 1 (Q5HFK7; physiological direction left-to-right; by similarity); sodM, Superoxide dismutase [Mn/Fe] 2 (Q5HJN5; physiological direction left-to-right; by similarity)
- Staphylococcus aureus (strain MRSA252): sodA, Superoxide dismutase [Mn/Fe] 1 (Q6GGE6; physiological direction left-to-right; by similarity); sodM, Superoxide dismutase [Mn/Fe] 2 (Q6GKH2; physiological direction left-to-right; by similarity)
- Staphylococcus aureus (strain MSSA476): sodA, Superoxide dismutase [Mn/Fe] 1 (Q6G913; physiological direction left-to-right; by similarity); sodM, Superoxide dismutase [Mn/Fe] 2 (Q6GCZ1; physiological direction left-to-right; by similarity)
- Staphylococcus aureus (strain MW2): sodA, Superoxide dismutase [Mn/Fe] 1 (P0A0J2; physiological direction left-to-right; by similarity); sodM, Superoxide dismutase [Mn/Fe] 2 (P66832; physiological direction left-to-right; by similarity)
- Staphylococcus aureus (strain Mu50 / ATCC 700699): sodA, Superoxide dismutase [Mn/Fe] 1 (P0A0J1; physiological direction left-to-right; by similarity); sodM, Superoxide dismutase [Mn/Fe] 2 (P66830; physiological direction left-to-right; by similarity)
- Staphylococcus aureus (strain N315): sodM, Superoxide dismutase [Mn/Fe] 2 (P66831; physiological direction left-to-right; by similarity); sodA, Superoxide dismutase [Mn/Fe] 1 (P99098; physiological direction left-to-right; by similarity)
- Staphylococcus aureus (strain USA300): sodA, Superoxide dismutase [Mn/Fe] 1 (Q2FGH0; physiological direction left-to-right; by similarity); sodM, Superoxide dismutase [Mn/Fe] 2 (Q2FKC6; physiological direction left-to-right; by similarity)
- Staphylococcus aureus (strain bovine RF122 / ET3-1): sodA, Superoxide dismutase [Mn/Fe] 1 (Q2YT26; physiological direction left-to-right; by similarity); sodM, Superoxide dismutase [Mn/Fe] 2 (Q2YUU9; physiological direction left-to-right; by similarity)
- Staphylococcus carnosus: sodA, Superoxide dismutase [Mn/Fe] (Q9F326; physiological direction left-to-right; by similarity)
- Staphylococcus epidermidis: sodA, Superoxide dismutase [Mn/Fe] (Q8VQ15; physiological direction left-to-right; curator inference; PMID:11724835, PMID:11948161)
- Staphylococcus epidermidis (strain ATCC 12228 / FDA PCI 1200): sodA, Superoxide dismutase [Mn/Fe] (P0C0Q6; physiological direction left-to-right; curator inference; PMID:11948161)
- Staphylococcus epidermidis (strain ATCC 35984 / DSM 28319 / BCRC 17069 / CCUG 31568 / BM 3577 / RP62A): sodA, Superoxide dismutase [Mn/Fe] (Q5HNZ5; physiological direction left-to-right; by similarity)
- Staphylococcus haemolyticus (strain JCSC1435): sodA, Superoxide dismutase [Mn/Fe] (Q4L6Q3; physiological direction left-to-right; by similarity)
- Staphylococcus saprophyticus subsp. saprophyticus (strain ATCC 15305 / DSM 20229 / NCIMB 8711 / NCTC 7292 / S-41): sodA, Superoxide dismutase [Mn/Fe] (Q49XZ6; physiological direction left-to-right; by similarity)
- Staphylococcus xylosus: sodA, Superoxide dismutase [Mn/Fe] (Q9K4V3; physiological direction left-to-right; curator inference; PMID:11526011)
- Streptococcus acidominimus: sodA, Superoxide dismutase [Mn/Fe] (O33603; physiological direction left-to-right; by similarity)
- Streptococcus agalactiae: sodA, Superoxide dismutase [Mn/Fe] (P0A4J5; physiological direction left-to-right; by similarity)
- Streptococcus agalactiae serotype III (strain NEM316): sodA, Superoxide dismutase [Mn/Fe] (P0A4J3; physiological direction left-to-right; by similarity)
- Streptococcus agalactiae serotype V (strain ATCC BAA-611 / 2603 V/R): sodA, Superoxide dismutase [Mn/Fe] (P0A4J4; physiological direction left-to-right; by similarity)
- Streptococcus alactolyticus: sodA, Superoxide dismutase [Mn/Fe] (O33605; physiological direction left-to-right; by similarity)
- Streptococcus canis: sodA, Superoxide dismutase [Mn/Fe] (O54210; physiological direction left-to-right; by similarity)
- Streptococcus iniae (Streptococcus shiloi): sodA, Superoxide dismutase [Mn/Fe] (O54233; physiological direction left-to-right; by similarity)
- Streptococcus mitis: sodA, Superoxide dismutase [Mn/Fe] (O33686; physiological direction left-to-right; by similarity)
- Streptococcus mutans serotype c (strain ATCC 700610 / UA159): sodA, Superoxide dismutase [Mn/Fe] (P09738; physiological direction left-to-right; by similarity)
- Streptococcus oralis: sodA, Superoxide dismutase [Mn/Fe] (O54263; physiological direction left-to-right; by similarity)
- Streptococcus parasanguinis: sodA, Superoxide dismutase [Mn/Fe] (O33756; physiological direction left-to-right; by similarity)
- Streptococcus pneumoniae (strain ATCC BAA-255 / R6): sodA, Superoxide dismutase [Mn] (P0A4J7)
- Streptococcus pneumoniae serotype 4 (strain ATCC BAA-334 / TIGR4): sodA, Superoxide dismutase [Mn] (P0A4J6)
- Streptococcus porcinus: sodA, Superoxide dismutase [Mn/Fe] (O54266; physiological direction left-to-right; by similarity)
- Streptococcus pyogenes: sodA, Superoxide dismutase [Mn] (P0C0I0)
- Streptococcus pyogenes serotype M1: sodA, Superoxide dismutase [Mn] (P0C0I1)
- Streptococcus pyogenes serotype M18 (strain MGAS8232): sodA, Superoxide dismutase [Mn] (Q8P0D4)
- Streptococcus pyogenes serotype M3 (strain ATCC BAA-595 / MGAS315): sodA, Superoxide dismutase [Mn] (P0DF72)
- Streptococcus pyogenes serotype M3 (strain SSI-1): sodA, Superoxide dismutase [Mn] (P0DF73)
- Streptococcus pyogenes serotype M6 (strain ATCC BAA-946 / MGAS10394): sodA, Superoxide dismutase [Mn] (Q5XBF8)
- Streptococcus salivarius: sodA, Superoxide dismutase [Mn/Fe] (O33783; physiological direction left-to-right; by similarity)
- Streptomyces coelicolor (strain ATCC BAA-471 / A3(2) / M145): sodF1, Superoxide dismutase [Fe-Zn] 1 (O51917); sodN, Superoxide dismutase [Ni] (P80735)
- Streptomyces griseus: sodN, Superoxide dismutase [Ni] (P80732); sod2, Superoxide dismutase [Fe-Zn] (P80733)
- Streptomyces seoulensis: sodN, Superoxide dismutase [Ni] (P80734)
- Striga hermonthica (Purple witchweed) (Buchnera hermonthica): Superoxide dismutase [Cu-Zn] (P81163)
- Sulfolobus acidocaldarius (strain ATCC 33909 / DSM 639 / JCM 8929 / NBRC 15157 / NCIMB 11770): sod, Superoxide dismutase [Fe] (Q08713)
- Sus scrofa (Pig): SOD1, Superoxide dismutase [Cu-Zn] (P04178; by similarity); SOD2, Superoxide dismutase [Mn], mitochondrial (P28768)
- Synechococcus elongatus (strain ATCC 33912 / PCC 7942 / FACHB-805) (Anacystis nidulans R2): sodB, Superoxide dismutase [Fe] (P18655)
- Synechocystis sp. (strain ATCC 27184 / PCC 6803 / Kazusa): sodB, Superoxide dismutase [Fe] (P77968)
- Talaromyces marneffei (Penicillium marneffei): sodA, Superoxide dismutase [Cu-Zn] (Q19VG9; by similarity)
- Talaromyces marneffei (strain ATCC 18224 / CBS 334.59 / QM 7333) (Penicillium marneffei): sodA, Superoxide dismutase [Cu-Zn] (B6QEB3; by similarity)
- Tetrahymena pyriformis: Superoxide dismutase [Fe] (P19666)
- Thermus aquaticus: sodA, Superoxide dismutase [Mn] (P53653)
- Thermus thermophilus (strain ATCC 27634 / DSM 579 / HB8): sodA, Superoxide dismutase [Mn] (P61503)
- Thermus thermophilus (strain ATCC BAA-163 / DSM 7039 / HB27): sodA, Superoxide dismutase [Mn] (P61502)
- Trichophyton mentagrophytes (strain ATCC MYA-4681 / CBS 112371) (Arthroderma benhamiae): ARB_03674, Cell surface Cu-only superoxide dismutase ARB_03674 (D4B5D4; by similarity)
- Verticillium dahliae (strain VdLs.17 / ATCC MYA-4575 / FGSC 10137) (Verticillium wilt): SOD1, Superoxide dismutase [Cu-Zn] (G2WYE8; by similarity)
- Vitis vinifera (Grape): SODCP, Superoxide dismutase [Cu-Zn], chloroplastic (O65199)
- Xanthomonas campestris pv. campestris (strain 8004): sodA, Superoxide dismutase [Mn] (P0C0F9)
- Xanthomonas campestris pv. campestris (strain ATCC 33913 / DSM 3586 / NCPPB 528 / LMG 568 / P 25): sodA, Superoxide dismutase [Mn] (P0C0F8)
- Xenopus laevis (African clawed frog): sod1-a, Superoxide dismutase [Cu-Zn] A (P13926; by similarity); sod1-b, Superoxide dismutase [Cu-Zn] B (P15107; by similarity)
- Xenopus tropicalis (Western clawed frog) (Silurana tropicalis): sod1, Superoxide dismutase [Cu-Zn] (Q0IIW3; by similarity)
- Xiphias gladius (Swordfish) (Tetrapterus imperator): sod1, Superoxide dismutase [Cu-Zn] (P03946)
- Yarrowia lipolytica (strain CLIB 122 / E 150) (Yeast) (Candida lipolytica): SOD1, Superoxide dismutase [Cu-Zn] (Q6C662; by similarity)
- Yersinia enterocolitica: sodA, Superoxide dismutase [Mn] (P53655)
- Zantedeschia aethiopica (White calla lily) (Calla aethiopica): SODCC, Superoxide dismutase [Cu-Zn] (O65174); SODCP, Superoxide dismutase [Cu-Zn], chloroplastic (O65175)
- Zea mays (Maize): SODA.4, Superoxide dismutase [Mn] 3.1, mitochondrial (P09233); SODCC.1, Superoxide dismutase [Cu-Zn] 2 (P11428); SODCC.3, Superoxide dismutase [Cu-Zn] 4A (P23345); SODCC.2, Superoxide dismutase [Cu-Zn] 4AP (P23346); SODA.1, Superoxide dismutase [Mn] 3.2, mitochondrial (P41978); SODA.2, Superoxide dismutase [Mn] 3.3, mitochondrial (P41979); SODA.3, Superoxide dismutase [Mn] 3.4, mitochondrial (P41980)

Literature: PMID:4559499, PMID:4324341, PMID:4337330
